A compound

## Properties
  Formula: C31H42O12
  Exact mass: 606.2676
  Mol weight: 606.66

## Classification
  Phytochemical compounds > Terpenoids > Diterpenoids (C20) > Clerodanes

This compound is Clerodendrin A.
KEGG compound C09074

## Cross-references
  CAS: 35481-70-0
  PubChem: 11266
  KNApSAcK: C00003414
  NIKKAJI: J37.176I
